Organism: Homo sapiens
Source: CollecTRI2
Regulator class: DNA-binding transcription factor
Content: signed links from curated resources and from text mining of abstracts (ExTRI2); counts in brackets are statements of an increase or a decrease

Activated targets (10):
- IL6 (interleukin 6): ExTRI2; PMID 26229239
- LIF (LIF interleukin 6 family cytokine): ExTRI2; PMID 26229239
- IFI44 (interferon induced protein 44): ExTRI2; PMID 24086395
- CXCL10 (C-X-C motif chemokine ligand 10): ExTRI2 (4 up, 0 down); PMID 28316371
- CXCL8 (C-X-C motif chemokine ligand 8): ExTRI2; PMID 26229239
- IL1B (interleukin 1 beta): ExTRI2; PMID 26229239
- IFIT1 (interferon induced protein with tetratricopeptide repeats 1): ExTRI2 (2 up, 0 down); PMID 24086395
- CXCL11 (C-X-C motif chemokine ligand 11): ExTRI2 (3 up, 0 down); PMID 28316371
- IFI16 (interferon gamma inducible protein 16): ExTRI2; PMID 24086395
- CCL20 (C-C motif chemokine ligand 20): ExTRI2; PMID 36225626

Repressed targets (1):
- SLC5A5 (solute carrier family 5 member 5): NTNU Curated (0 up, 2 down); PMID 17297475, 21450804

Targets with no sign in the literature, given a positive sign by the database's default rules (2):
- BAG6 (BAG cochaperone 6): ExTRI2; PMID 25471943
- HTT (huntingtin): NTNU Curated; PMID 14625278

Regulator: ZNF395 (zinc finger protein 395)
